GDP-D-mannose:NAD+ 6-oxidoreductase
KEGG reaction R00880

Equation
GDP-mannose + H2O + 2 NAD+ <=> GDP-D-mannuronate + 2 NADH + 2 H+

Compounds
H2O (C00001, H2O)
NAD+ (C00003, C21H28N7O14P2)
NADH (C00004, C21H29N7O14P2)
H+ (C00080, H)
GDP-mannose (C00096, C16H25N5O16P2)
GDP-D-mannuronate (C00976, C16H23N5O17P2)

Substrate-product pairs
NAD+ / NADH (RC00001)
GDP-mannose / GDP-D-mannuronate (RC00291)

Pathways
Fructose and mannose metabolism (map00051)
Amino sugar and nucleotide sugar metabolism (map00520)
Metabolic pathways (map01100)
Biosynthesis of nucleotide sugars (map01250)

Enzymes
GDP-mannose 6-dehydrogenase (EC 1.1.1.132)

Orthologs
GDP-mannose 6-dehydrogenase (algD, K00066)

Cross-references
RHEA: 21731
